Pathway figure: Hypothesized signal transduction pathway at germinating A
Paper: Integrated proteome and HPLC analysis revealed quercetin-mediated inhibition of aflatoxin B1 biosynthesis in Aspergillus flavus. Shraddha Tiwari, et al. 3 Biotech. 2018 Jan;8(1):47. PMC5752662, F2
Text mining of the figure suggests these Homo sapiens genes: PRKAR1B, NMUR1, MAPK14, PRKAR2B, PRKACG, PRKACB, PLCD4, RAF1, PLCG2, PRKCD, PRKAR1A, PRKACA, PRKCB, PIK3CD, PRKCE, PRKAR2A, PLCG1, MAPK3, PIK3CB, PLCZ1, MAPK1, PLCE1, PLCB2, PLCB3, PRKCA, PLCD1, PIK3CG, RHOD, PLCB4, PIK3CA, RHOG, RAC1, STK24, SAG, MAPK9, MAPK10, MAPK13, MAPK12, PIK3R3, NRAS, PRKCG, PRKCH, PRKCI, PIK3R4, PIK3R5, MAPK8, MAPK11, PLCB1, ARAF, BRAF, HRAS, PRKCQ, KRAS, PIK3R6, PRKD3, RAC3, PRKCZ, ATM, RAC2, PLCD3

Caption: Hypothesized signal transduction pathway at germinating A. flavus conidia with and without quercetin (stress). A. flavus grown on corn flour showed MAPK pathway, and a switch of signaling pathway to cAMP/PKA in response to quercetin
